PTGER2: pathway-derived functional interactions
Reactome functional interaction network. Organism: Homo sapiens.

PTGER2 is acted on by [catalysis, same complex, shared input] GNAS, GNB1, GNG2.
PTGER2 is acted on by [catalysis, shared input] ADORA2B.